A KEGG ortholog group

Functional classification:
KEGG Orthology (KO) > Not Included in Pathway or Brite > Unclassified: metabolism > Enzymes with EC numbers
Enzymes > 1. Oxidoreductases > 1.1  Acting on the CH-OH group of donors > 1.1.3  With oxygen as acceptor > 1.1.3.29  this ortholog

This ortholog is N-acylhexosamine oxidase.
KEGG ortholog K26080
EC: 1.1.3.29

Cross-references:
COG: COG0277
GO: 0050122

References:
Rembeza E et al. Discovery of Two Novel Oxidases Using a High-Throughput Activity Screen. Chembiochem 23:e202100510 (2022) doi:10.1002/cbic.202100510
